methylglyoxal degradation IV (PW002078)

Organism: Escherichia coli K-12 MG1655
Source: ECMDB

Proteins:
2,5-diketo-D-gluconic acid reductase A (dkgA, b3012, Q46857); 2,5-diketo-D-gluconic acid reductase B (dkgB, b0207, P30863); L-lactate dehydrogenase [cytochrome] (lldD, b3605, P33232); Lactaldehyde dehydrogenase (aldA, b1415, P25553)

Metabolites:
Hydrogen ion; L-Lactic acid; Lactaldehyde; NAD; NADH; NADP; NADPH; Pyruvaldehyde; Pyruvic acid; Water